Organism: Homo sapiens

Complexes listed under this subunit:
BDNF, [this subunit] [PDB; PDB:1b8m]
[this subunit] x2, NTRK2 x2 [PDB; PDB:1hcf]
[this subunit] homodimer complex: [this subunit] x2 [CORUM, PDB; PMID 10631974; PDB:1b98]

Subunit: NTF4